# ESCO2 mutation
KEGG variant 157570v1, Homo sapiens
Type: Loss of function
Gene: ESCO2  N-acetyltransferase ESCO2

[Variations]
  mutations; OmimVar: 609353

[Networks]
  Chromosome cohesion and segregation (nt06512)

[Diseases]
  Roberts-SC phocomelia syndrome (H00572)
  Juberg-Hayward syndrome (H02581)

[References]
  Vega H et al. Roberts syndrome is caused by mutations in ESCO2, a human homolog of yeast ECO1 that is essential for the establishment of sister chromatid cohesion. Nat Genet 37:468-70 (2005) doi:10.1038/ng1548
  Kantaputra PN et al. Juberg-Hayward syndrome and Roberts syndrome are allelic, caused by mutations in ESCO2. Arch Oral Biol 119:104918 (2020) doi:10.1016/j.archoralbio.2020.104918
